Regulog: T-box(Phe) - Chloroflexia
Species: Chloroflexia
Database: RegPrecise 3
Biological process: Amino acid metabolism
Effector: Phe-tRNA
Regulator family: RF00230
Regulator type: RNA regulatory element
Genomes: Roseiflexus sp. RS-1 (3 genes); Roseiflexus castenholzii DSM 13941 (3 genes)

Regulated gene orthologs, most conserved first:
- pheS (Phenylalanyl-tRNA synthetase alpha chain (EC 6.1.1.20)): 2 of 2 genomes (RoseRS_1036, Rcas_1438)
- PF02366 (hypothetical protein): 2 of 2 genomes (RoseRS_1037, Rcas_1439)
- pheT (Phenylalanyl-tRNA synthetase beta chain (EC 6.1.1.20)): 2 of 2 genomes (RoseRS_1038, Rcas_1440)
